Eicosanoid biosynthesis and GPCR-mediated signalling pathways
The Pivotal Role of Plant Derivatives and Eicosanoid Signaling Modulation in Counteracting Cardiomiopathy. Sara Ussia, et al. Int J Mol Sci. 2026 Jun;27(11). PMC13257343, F1

Eicosanoid biosynthesis and GPCR-mediated signalling pathways. Prostanoid receptors mediate the biological effects of PG, LT, and TX and include receptors for PGE2, PGF2α, PGI2, PGD2, and TXA2, as well as LTB4, LTC4, LTD4, and LTE4. These receptors are predominantly integral membrane proteins characterized by a seven-transmembrane (heptahelical) structure and belong to the family of G protein-coupled receptors (GPCRs). Prostanoid receptors display considerable diversity in their G-protein coupling profiles, which leads to distinct downstream physiological responses. Activation of Gq-coupled receptors result in increased intracellular levels of IP3 and Ca2+, whereas receptors coupled to Gs proteins stimulate cAMP production. In contrast, Gi-coupled receptors inhibit adenylate cyclase activity, leading to reduced intracellular cAMP levels. Prostaglandin E2 (PGE2); Prostaglandin F2α (PGF2α); Prostaglandin I2 (PGI2); Prostaglandin D2 (PGD2); Thromboxane A2 (TXA2); Leukotriene B4 (LTB4); Leukotriene C4 (LTC4); Leukotriene D4 (LTD4); Leukotriene E4 (LTE4); Cyclic adenosine monophosphate (cAMP); Inositol trisphosphate (IP3); Calcium ion (Ca2+); Stimulatory G-protein (GS); Glutamine/Calcium-binding G protein (GQ); Inhibitory G-protein (Gi). ↑: increase; ↓: decrease

Possible Homo sapiens genes, matched automatically to the figure's text: CAMP
